L-methionine Biosynthesis (MetaCyc pathway class)

ModelSEED biochemistry holds 47 reactions in this class.

Broader classes: Proteinogenic Amino Acid Biosynthesis; Amino Acid Biosynthesis

Narrower classes: L-methionine De Novo Biosynthesis; L-methionine Salvage; S-adenosyl-L-methionine cycle; S-methyl-5-thio-α-D-ribose 1-phosphate degradation

Pathways whose reactions all fall in this class (29):
- assimilatory sulfate reduction I (5 reactions)
- L-aspartate biosynthesis (1 reactions)
- L-aspartate degradation I (1 reactions)
- L-homocysteine biosynthesis (2 reactions)
- L-homoserine biosynthesis (5 reactions)
- L-methionine biosynthesis I (8 reactions)
- L-methionine biosynthesis II (plants) (6 reactions)
- L-methionine biosynthesis III (5 reactions)
- L-methionine biosynthesis IV (archaea) (5 reactions)
- L-methionine degradation I (to L-homocysteine) (3 reactions)
- L-methionine salvage cycle I (bacteria and plants) (11 reactions)
- L-methionine salvage cycle II (plants) (10 reactions)
- L-methionine salvage cycle III (10 reactions)
- L-methionine salvage from L-homocysteine (4 reactions)
- S-adenosyl-L-methionine biosynthesis (1 reactions)
- S-adenosyl-L-methionine cycle I (5 reactions)
- S-adenosyl-L-methionine cycle II (4 reactions)
- S-methyl-5'-thioadenosine degradation I (2 reactions)
- S-methyl-5'-thioadenosine degradation II (1 reactions)
- S-methyl-5'-thioadenosine degradation IV (1 reactions)
- S-methyl-5-thio-α-D-ribose 1-phosphate degradation I (6 reactions)
- S-methyl-5-thio-α-D-ribose 1-phosphate degradation II (4 reactions)
- S-methyl-L-methionine cycle (2 reactions)
- spermidine biosynthesis I (2 reactions)
- sulfate activation for sulfonation (3 reactions)
- superpathway of L-homoserine and L-methionine biosynthesis (13 reactions)
- superpathway of L-methionine biosynthesis (by sulfhydrylation) (16 reactions)
- superpathway of L-methionine biosynthesis (transsulfuration) (14 reactions)
- superpathway of S-adenosyl-L-methionine biosynthesis (14 reactions)